Curated chemical-gene interactions, Comparative Toxicogenomics Database
Organism: Oryctolagus cuniculus

The compound binds to protein:
- CACNA1S (PMID 28143888)

Interactions in context:
- tetrabromobisphenol A inhibits the reaction [the compound binds to CACNA1S protein] (PMID 28143888)

Compound: Isradipine (MeSH D017275)
